Organism: Homo sapiens

Receptors in cell-cell communication lists:
CCR10 (C-C chemokine receptor type 10): listed by Baccin 2019 (via LIANA), CellCall (via LIANA), CellChatDB (via LIANA), CellChatDB v2, CellPhoneDB (via LIANA), CellPhoneDB v5, CellTalkDB, Cellinker (via LIANA), ConnectomeDB2025, EMBRACE (via LIANA), Guide to Pharmacology (via LIANA), ICELLNET (via LIANA), ICELLNET v2, LIANA consensus, LRdb, NicheNet v1, NicheNet v2, OmniPath ligrecextra, Pavlicev 2017, Qiao 2014, Ramilowski 2015, connectomeDB2020, iTALK; CCL signalling; secreted signaling; KEGG: hsa04060; Signaling by Chemokines; ligand-receptor; Chemokine: CC; secreted ligand; literature supported; stimulation; cytokine; PMID 22633458, 10781587, 10975800
CCR3 (C-C chemokine receptor type 3): listed by Baccin 2019 (via LIANA), CellCall (via LIANA), CellChatDB (via LIANA), CellChatDB v2, CellPhoneDB (via LIANA), CellTalkDB, Cellinker (via LIANA), ConnectomeDB2025, Guide to Pharmacology (via LIANA), ICELLNET (via LIANA), ICELLNET v2, LIANA consensus, LRdb, NicheNet v1, NicheNet v2, OmniPath ligrecextra, Pavlicev 2017, Qiao 2014, Ramilowski 2015, connectomeDB2020, iTALK; CCL signalling; secreted signaling; KEGG: hsa04060; Chemokine: CC; secreted ligand; literature supported; stimulation; cytokine; PMID 22633458, 12964882, 10975800
ACKR2 (Atypical chemokine receptor 2): listed by Baccin 2019 (via LIANA), CellPhoneDB (via LIANA), CellTalkDB, Cellinker (via LIANA), ConnectomeDB2025, EMBRACE (via LIANA), LIANA consensus, LRdb, NicheNet v1, NicheNet v2, OmniPath ligrecextra, Ramilowski 2015, connectomeDB2020, iTALK; secreted ligand; literature supported; predicted; stimulation; cytokine; PMID 28843907, 10781587
ADRA2A (Alpha-2A adrenergic receptor): listed by CellTalkDB, LIANA consensus, LRdb, NicheNet v1, NicheNet v2, OmniPath ligrecextra; predicted; PMID 32196115
GRM7 (Metabotropic glutamate receptor 7): listed by CellTalkDB, LIANA consensus, LRdb, NicheNet v1, NicheNet v2, OmniPath ligrecextra; predicted; PMID 32196115
MTNR1A (Melatonin receptor type 1A): listed by CellTalkDB, LIANA consensus, LRdb, NicheNet v1, NicheNet v2, OmniPath ligrecextra; predicted; PMID 32196115
CCR1 (C-C chemokine receptor type 1): listed by Kirouac 2010 (via LIANA), NicheNet v1, OmniPath ligrecextra; predicted; stimulation
ACKR4 (Atypical chemokine receptor 4): listed by NicheNet v1, NicheNet v2; predicted
ACKR3 (Atypical chemokine receptor 3): listed by NicheNet v1; predicted
ACKR5 (Atypical chemokine receptor 5): listed by ConnectomeDB2025; inferred from the human pair; PMID 37554323
ADORA1 (Adenosine receptor A1): listed by NicheNet v1; predicted
ADORA3 (Adenosine receptor A3): listed by NicheNet v1; predicted
ADRA2B (Alpha-2B adrenergic receptor): listed by NicheNet v1; predicted
ADRA2C (Alpha-2C adrenergic receptor): listed by NicheNet v1; predicted
AGTR2 (Type-2 angiotensin II receptor): listed by NicheNet v1; predicted
APLNR (Apelin receptor): listed by NicheNet v1; predicted
BDKRB1 (B1 bradykinin receptor): listed by NicheNet v1; predicted
BDKRB2 (B2 bradykinin receptor): listed by NicheNet v1; predicted
C3AR1 (C3a anaphylatoxin chemotactic receptor): listed by NicheNet v1; predicted
C5AR1 (C5a anaphylatoxin chemotactic receptor 1): listed by NicheNet v1; predicted
CASR (Extracellular calcium-sensing receptor): listed by NicheNet v1; predicted
CCBP2: listed by Qiao 2014
CCR2 (C-C chemokine receptor type 2): listed by NicheNet v1; predicted
CCR4 (C-C chemokine receptor type 4): listed by NicheNet v1; predicted
CCR5 (C-C chemokine receptor type 5): listed by NicheNet v1; predicted
CCR6 (C-C chemokine receptor type 6): listed by NicheNet v1; predicted
CCR7 (C-C chemokine receptor type 7): listed by NicheNet v1; predicted
CCR8 (C-C chemokine receptor type 8): listed by NicheNet v1; predicted
CCR9 (C-C chemokine receptor type 9): listed by NicheNet v1; predicted
CHRM2 (Muscarinic acetylcholine receptor M2): listed by NicheNet v1; predicted
CHRM4 (Muscarinic acetylcholine receptor M4): listed by NicheNet v1; predicted
CNR1 (Cannabinoid receptor 1): listed by NicheNet v1; predicted
CNR2 (Cannabinoid receptor 2): listed by NicheNet v1; predicted
CXCR1 (C-X-C chemokine receptor type 1): listed by NicheNet v1; predicted
CXCR2 (C-X-C chemokine receptor type 2): listed by NicheNet v1; predicted
CXCR3 (C-X-C chemokine receptor type 3): listed by NicheNet v1; predicted
CXCR4 (C-X-C chemokine receptor type 4): listed by NicheNet v1; predicted
CXCR5 (C-X-C chemokine receptor type 5): listed by NicheNet v1; predicted
CXCR6 (C-X-C chemokine receptor type 6): listed by NicheNet v1; predicted
DRD2 (Dopamine receptor D2): listed by NicheNet v1; predicted
DRD3 (Dopamine receptor D3): listed by NicheNet v1; predicted
DRD4 (Dopamine receptor D4): listed by NicheNet v1; predicted
FPR1 (N-formyl peptide receptor 1): listed by NicheNet v1; predicted
FPR2 (N-formyl peptide receptor 2): listed by NicheNet v1; predicted
GABBR1 (Gamma-aminobutyric acid type B receptor subunit 1): listed by NicheNet v1; predicted
GABBR2 (Gamma-aminobutyric acid type B receptor subunit 2): listed by NicheNet v1; predicted
GALR1 (Galanin receptor type 1): listed by NicheNet v1; predicted
GALR2 (Galanin receptor type 2): listed by NicheNet v1; predicted
GALR3 (Galanin receptor type 3): listed by NicheNet v1; predicted
GPER1 (G protein-coupled estrogen receptor 1): listed by NicheNet v1; predicted
GPR17 (Uracil nucleotide/cysteinyl leukotriene receptor): listed by NicheNet v1; predicted
GPR18 (N-arachidonyl glycine receptor): listed by NicheNet v1; predicted
GPR55 (G protein-coupled receptor 55): listed by NicheNet v1; predicted
GRM2 (Metabotropic glutamate receptor 2): listed by NicheNet v1; predicted
GRM3 (Metabotropic glutamate receptor 3): listed by NicheNet v1; predicted
GRM4 (Metabotropic glutamate receptor 4): listed by NicheNet v1; predicted
GRM6 (Metabotropic glutamate receptor 6): listed by NicheNet v1; predicted
GRM8 (Metabotropic glutamate receptor 8): listed by NicheNet v1; predicted
HCAR1 (Hydroxycarboxylic acid receptor 1): listed by NicheNet v1; predicted
HCAR2 (Hydroxycarboxylic acid receptor 2): listed by NicheNet v1; predicted
HCAR3 (Hydroxycarboxylic acid receptor 3): listed by NicheNet v1; predicted
HRH3 (Histamine H3 receptor): listed by NicheNet v1; predicted
HRH4 (Histamine H4 receptor): listed by NicheNet v1; predicted
HTR1A (5-hydroxytryptamine receptor 1A): listed by NicheNet v1; predicted
HTR1B (5-hydroxytryptamine receptor 1B): listed by NicheNet v1; predicted
HTR1D (5-hydroxytryptamine receptor 1D): listed by NicheNet v1; predicted
HTR1F (5-hydroxytryptamine receptor 1F): listed by NicheNet v1; predicted
HTR5A (5-hydroxytryptamine receptor 5A): listed by NicheNet v1; predicted
LPAR1 (Lysophosphatidic acid receptor 1): listed by NicheNet v1; predicted
LPAR2 (Lysophosphatidic acid receptor 2): listed by NicheNet v1; predicted
LPAR3 (Lysophosphatidic acid receptor 3): listed by NicheNet v1; predicted
LPAR5 (Lysophosphatidic acid receptor 5): listed by NicheNet v1; predicted
MCHR1 (Melanin-concentrating hormone receptor 1): listed by NicheNet v1; predicted
MTNR1B (Melatonin receptor type 1B): listed by NicheNet v1; predicted
NMUR1 (Neuromedin-U receptor 1): listed by NicheNet v1; predicted
NMUR2 (Neuromedin-U receptor 2): listed by NicheNet v1; predicted
NPBWR1 (Neuropeptides B/W receptor type 1): listed by NicheNet v1; predicted
NPY1R (Neuropeptide Y receptor type 1): listed by NicheNet v1; predicted
NPY2R (Neuropeptide Y receptor type 2): listed by NicheNet v1; predicted
NPY4R (Neuropeptide Y receptor type 4): listed by NicheNet v1; predicted
NPY5R (Neuropeptide Y receptor type 5): listed by NicheNet v1; predicted
OPRD1 (Delta-type opioid receptor): listed by NicheNet v1; predicted
OPRK1 (Kappa-type opioid receptor): listed by NicheNet v1; predicted
OPRL1 (Nociceptin receptor): listed by NicheNet v1; predicted
OPRM1 (Mu-type opioid receptor): listed by NicheNet v1; predicted
OXGR1 (2-oxoglutarate receptor 1): listed by NicheNet v1; predicted
P2RY12 (P2Y purinoceptor 12): listed by NicheNet v1; predicted
P2RY13 (P2Y purinoceptor 13): listed by NicheNet v1; predicted
P2RY14 (P2Y purinoceptor 14): listed by NicheNet v1; predicted
P2RY4 (P2Y purinoceptor 4): listed by NicheNet v1; predicted
PTGDR2 (Prostaglandin D2 receptor 2): listed by NicheNet v1; predicted
PTGER3 (Prostaglandin E2 receptor EP3 subtype): listed by NicheNet v1; predicted
RXFP3 (Relaxin-3 receptor 1): listed by NicheNet v1; predicted
RXFP4 (Relaxin-3 receptor 2): listed by NicheNet v1; predicted
S1PR1 (Sphingosine 1-phosphate receptor 1): listed by NicheNet v1; predicted
S1PR2 (Sphingosine 1-phosphate receptor 2): listed by NicheNet v1; predicted
S1PR3 (Sphingosine 1-phosphate receptor 3): listed by NicheNet v1; predicted
S1PR4 (Sphingosine 1-phosphate receptor 4): listed by NicheNet v1; predicted
S1PR5 (Sphingosine 1-phosphate receptor 5): listed by NicheNet v1; predicted
SSTR1 (Somatostatin receptor type 1): listed by NicheNet v1; predicted
SSTR2 (Somatostatin receptor type 2): listed by NicheNet v1; predicted
SSTR3 (Somatostatin receptor type 3): listed by NicheNet v1; predicted
SSTR4 (Somatostatin receptor type 4): listed by NicheNet v1; predicted
SSTR5 (Somatostatin receptor type 5): listed by NicheNet v1; predicted
SUCNR1 (Succinate receptor 1): listed by NicheNet v1; predicted
TAS2R1 (Taste receptor type 2 member 1): listed by NicheNet v1; predicted
TAS2R10 (Taste receptor type 2 member 10): listed by NicheNet v1; predicted
TAS2R13 (Taste receptor type 2 member 13): listed by NicheNet v1; predicted
TAS2R14 (Taste receptor type 2 member 14): listed by NicheNet v1; predicted
TAS2R16 (Taste receptor type 2 member 16): listed by NicheNet v1; predicted
TAS2R3 (Taste receptor type 2 member 3): listed by NicheNet v1; predicted
TAS2R31 (Taste receptor type 2 member 31): listed by NicheNet v1; predicted
TAS2R38 (Taste receptor type 2 member 38): listed by NicheNet v1; predicted
TAS2R39 (Taste receptor type 2 member 39): listed by NicheNet v1; predicted
TAS2R4 (Taste receptor type 2 member 4): listed by NicheNet v1; predicted
TAS2R40 (Taste receptor type 2 member 40): listed by NicheNet v1; predicted
TAS2R41 (Taste receptor type 2 member 41): listed by NicheNet v1; predicted
TAS2R46 (Taste receptor type 2 member 46): listed by NicheNet v1; predicted
TAS2R60 (Taste receptor type 2 member 60): listed by NicheNet v1; predicted
TAS2R7 (Taste receptor type 2 member 7): listed by NicheNet v1; predicted

Ligand: CCL28
Protein name: C-C motif chemokine 28